Organism: Amycolatopsis methanolica

Sub-pathway: phenylpyruvate from prephenate
Step 1 of 1: Prephenate dehydratase, gene pheA, UniProt Q44104, EC 4.2.1.51
  prephenate + H(+) = 3-phenylpyruvate + CO2 + H2O [RHEA:21648]

Pathway: L-phenylalanine biosynthesis (amino-acid biosynthesis) in Amycolatopsis methanolica.
